Text mining of the figure suggests these Homo sapiens genes: SMAD3, SMAD2, SMAD4

Caption: Myostatin and activin signaling in muscle. Myostatin or activin binds to type IIB activin receptor (ActRIIB) on muscle membrane to cause its dimerization, which leads to recruitment and activation of type I activin receptor transmembrane kinase ALK4 or ALK5. This in turn causes phosphorylation of Smad2 and Smad3 and the recruitment of Smad4 into a Smad complex. The Smad complex translocates into the nucleus to elicit transcription changes of downstream genes, which result in muscle wasting. Myostatin/activin binding to the receptor also reduces AKT activity and consequently diminishes FOXO phosphorylation. Dephosphrylated FOXO enters the nucleus to activate transcription of atrophy-specific E3 ligases MuRF1 and Atrogin1, which cause muscle protein uniquitination and degradation by the proteasome. (SBE = S mad binding element; Ub = Ubiquitin).
Paper: Targeting the Myostatin Signaling Pathway to Treat Muscle Wasting Diseases. H.Q. Han, et al. Curr Opin Support Palliat Care. ;5(4):334-341. PMC3273421, F2
Pathway figure: Myostatin and activin signaling in muscle
